Myofiber: IGF1R
Organism: Homo sapiens
SIGNOR pathway: SIGNOR-MyoIGF1R

The stimulation of muscle growth through the activation of AKT/mTOR pathway has been well established and IGF1 is one important environmental stimulus that can enhance such a mechanism. IGF1 binds to its receptor and activates an intracellular cascade through the AKT pathway, ending with muscle cell growth.

Causal relations, from stimulus to outcome:
IGF1 (Insulin-like growth factor 1) up-regulates IGF1R by binding.
  Evidence (PMID 19029956; Homo sapiens): At the cellular level, the ligands IGF1, IGF2 and insulin bind to various members of the insulin receptor (IR) - IGF1 receptor (IGF1R) family.

IGF1 up-regulates the activity of IGF1R by binding.
  Evidence (PMID 21798082; Homo sapiens): Binding of IGF1 to its receptor leads to activation of its intrinsic tyrosine kinase and autophosphorylation, thus generating docking sites for insulin receptor substrate (IRS), which is also phosphorylated by the IGF1 receptor.

mTORC2 (complex: MTOR, EEF1A1, PRR5, RICTOR, DEPTOR, MLST8) up-regulates the activity of mTORC2 (complex) by phosphorylation.
  Evidence (PMID 20022946; Mus musculus, NIH-3T3 cell): These data suggest that mTORC1- and likely mTORC2-associated mTOR Ser-2481 autophosphorylation directly monitors intrinsic mTORC-specific catalytic activity
  Evidence (PMID 10702316; Homo sapiens, T-lymphocyte): We report here the identification of a FRAP autophosphorylation site. This site, Ser-2481, is located in a hydrophobic region near the conserved carboxyl-terminal FRAP tail. We demonstrate that the COOH-terminal tail is required for FRAP kinase activity and for signaling to the translational regulator p70(s6k) (ribosomal subunit S6 kinase).

mTORC2 (complex) up-regulates the activity of AKT1 by phosphorylation at Ser477 (PQFSYSAsGTA), Ser473 (RPHFPQFsYSASGTA), Thr450 (TAQMITItPPDQDDS), Thr479 (FSYSASGtA).
  Evidence (PMID 24670654; Homo sapiens, MCF-7 cell): Phosphorylation of S477 and T479 at the Akt extreme carboxy terminus by cyclin-dependent kinase 2 (Cdk2)/cyclin A or mTORC2, under distinct physiological conditions, promotes Akt activation through facilitating, or functionally compensating for, S473 phosphorylation
  Evidence (PMID 15718470; Homo sapiens, HT-29 cell, A-549 cell): The rictor-mtor complex directly phosphorylated akt/pkb on ser473 in vitro and facilitated thr308 phosphorylation by pdk1
  Evidence (PMID 18566586; Mus musculus, MEF cell): MTORC2 phosphorylates newly synthesized Akt at the TM (Thr450) site to facilitate carboxyl-terminal folding and to stabilize Akt
  Evidence (PMID 21157483; Homo sapiens): Mammalian TOR complex 1 (mTORC1) and mTORC2 exert their actions by regulating other important kinases, such as S6 kinase (S6K) and Akt.Recent findings have revealed novel important roles for mTORC2 in the phosphorylation of AGC kinase family members. mTORC2 phosphorylates and activates Akt, SGK, and PKC, which regulate cell survival, cell cycle progression and anabolism
  Evidence (PMID 21592956; Homo sapiens, blood platelet): Protein kinase B (PKB, Akt) is a Ser/Thr kinase involved in the regulation of cell survival, proliferation, and metabolism and is activated by dual phosphorylation on Thr(308) in the activation loop and Ser(473) in the hydrophobic motif. It plays a contributory role to platelet function, although little is known about its regulation. In this study, we investigated the role of the mammalian target of rapamycin complex (mTORC)-2 in Akt regulation using the recently identified small molecule ATP competitive mTOR inhibitors PP242 and Torin1.

IGF1R (Insulin-like growth factor 1 receptor) up-regulates IGF1R by phosphorylation at Tyr973 (RLGNGVLyASVNPEY), Tyr1165 (RDIYETDyYRKGGKG).
  Evidence (PMID 7493944; in vitro): The insulin-like growth factor type I (IGF-I) receptor can become tyrosine phosphorylated and enzymatically activated either in response to ligand or because of the activity of the Src tyrosine kinase. We mapped the sites of IGF-I receptor autophosphorylation to peptides representing three different receptor domains: tyrosines 943 and 950 in the juxtamembrane region; tyrosines 1131, 1135, and 1136 within the kinase domain; and tyrosine 1316 in the carboxyl-terminal domain.
  Evidence (PMID 7493944; Homo sapiens): Insulin and insulin-like growth factor (IGF-I) receptors are heterotetrameric proteins consisting of two alpha-and two beta-subunits and members of the transmembrane tyrosine kinase receptors. Specific ligand binding to the receptor triggers a cascade of intracellular events, which begins with autophosphorylation of several tyrosine residues of the beta-subunit of the receptor.

IGF1R up-regulates the activity of AKT1 (indirect).
  Evidence (PMID 11715022; Mus musculus): We show that IGF-1 unexpectedly acts via Akt to antagonize calcineurin signalling during myotube hypertrophy.

IGF1R up-regulates the activity of IGF1R by phosphorylation at Tyr1161 (FGMTRDIyETDYYRK), Tyr1166 (DIYETDYyRKGGKGL), Tyr980 (YASVNPEyFSAADVY), Tyr1346 (SFDERQPyAHMNGGR).
  Evidence (PMID 8940173; in vitro): The insulin-like growth factor type I (IGF-I) receptor can become tyrosine phosphorylated and enzymatically activated either in response to ligand or because of the activity of the Src tyrosine kinaseWe mapped the sites of IGF-I receptor autophosphorylation to peptides representing three different receptor domains: tyrosines 943 and 950 in the juxtamembrane region; tyrosines 1131, 1135, and 1136 within the kinase domain; and tyrosine 1316 in the carboxyl-terminal domain.
  Evidence (PMID 7493944; Homo sapiens): Insulin and insulin-like growth factor (igf-i) receptors are heterotetrameric proteins consisting of two alpha-and two beta-subunits and members of the transmembrane tyrosine kinase receptors. Specific ligand binding to the receptor triggers a cascade of intracellular events, which begins with autophosphorylation of several tyrosine residues of the beta-subunit of the receptor.
  Evidence (PMID 7493944; in vitro): The insulin-like growth factor type I (IGF-I) receptor can become tyrosine phosphorylated and enzymatically activated either in response to ligand or because of the activity of the Src tyrosine kinase. We mapped the sites of IGF-I receptor autophosphorylation to peptides representing three different receptor domains: tyrosines 943 and 950 in the juxtamembrane region; tyrosines 1131, 1135, and 1136 within the kinase domain; and tyrosine 1316 in the carboxyl-terminal domain.

IGF1R up-regulates IRS1 by phosphorylation at Tyr941 (EETGTEEyMKMDLGP), Tyr896 (EPKSPGEyVNIEFGS), Tyr465 (GEEELSNyICMGGKG), Tyr632 (GRKGSGDyMPMSPKS), Tyr1179 (GLENGLNyIDLDLVK), Tyr989 (VPSSRGDyMTMQMSC), Tyr1229 (SSEDLSAyASISFQK), Tyr612 (TLHTDDGyMPMSPGV).
  Evidence (PMID 17827393; Homo sapiens): Furthermore, IGF-1 stimulates tyrosine phosphorylation of insulin receptor substrate-1 (IRS-1) and IRS-2 and their association with the p85 subunit of phosphoinositide-3 kinase (PI3K).
  Evidence (PMID 15829723; Homo sapiens, skeletal muscle): IGF-I binding to its receptor activates the kinase activity of the receptor, which then recruits the insulin response substrate-1, causing activation of phosphatidyl-inositol-3 kinase (PI3K) to phosphorylate Akt.
  Evidence (PMID 21798082; Homo sapiens): Binding of IGF1 to its receptor leads to activation of its intrinsic tyrosine kinase and autophosphorylation, thus generating docking sites for insulin receptor substrate (IRS), which is also phosphorylated by the IGF1 receptor.

IGF1R up-regulates PI3K (complex) by binding.
  Evidence (PMID 18595745; Homo sapiens): Igf-1 activated both the pi3k and the extracellular signal-regulated kinase [?] (erk [?]) Pathways as evidenced by phosphorylation of either akt or erk1 [?]/2 (respectively)

AKT1 (RAC-alpha serine/threonine-protein kinase) up-regulates the activity of AKT1 by phosphorylation at Ser246 (LSRERVFsEDRARFY), Thr72 (TERPRPNtFIIRCLQ).
  Evidence (PMID 16549426; in vitro): Autophosphorylation of Akt on Thr-72 and Ser-246 appeared to require prior phosphorylation of Akt on Thr-308 and Ser-473. Compared with wild-type Akt, Akt/T72A/S246A mutant exhibited markedly reduced basal Akt kinase activity and response to cellular stimulation by insulin-like growth factor-1, and also conferred less cellular resistance to doxorubicin-induced apoptosis.

AKT1 up-regulates the activity of mTORC1 (complex) by phosphorylation.
  Evidence (PMID 20138985; Homo sapiens): Pras40 is an insulin-regulated inhibitor of the mtorc1 protein kinase. Insulin stimulates akt/pkb-mediated phosphorylation of pras40, which prevents its inhibition of mtorc1 in cells and in vitro. Phosphorylation of pras40 on thr246 by pkb/akt facilitates efficient phosphorylation of ser183 by mtorc1.
  Evidence (PMID 17130464; Homo sapiens; Translocation from Cytoplasm to Nucleus): Phosphorylation of pras40-thr246 by pkb/akt, and pras40-ser183 and pras40-ser221 by mtorc1 results in dissociation from mtorc1, and its binding to 14-3-3 proteins.

AKT1 down-regulates FOXO1 by relocalization.
  Evidence (PMID 18423396; Mus musculus, MEF cell): Akt1/PKBalpha was found to be the major regulator of phosphorylation and nuclear export of FoxO1, whose presence in the nucleus strongly attenuates adipocyte differentiation.

AKT1 down-regulates the activity of FOXO1 by phosphorylation at Ser256 (SPRRRAAsMDNNSKF), Thr24 (LPRPRSCtWPLPRPE).
  Evidence (PMID 18423396; Mus musculus, MEF cell): Akt1/PKBalpha was found to be the major regulator of phosphorylation and nuclear export ofFoxO1, whose presence in the nucleus strongly attenuates adipocyte differentiation.
  Evidence (PMID 10377430; in vitro, CV-1 cell): Here we show that the activation of phosphatidylinositol 3 (PI3) kinase by extracellular growth factors induces phosphorylation, nuclear export, and transcriptional inactivation of FKHR1, a member of the FKHR subclass of the forkhead family of transcription factors. Protein kinase B (PKB)/Akt, a key mediator of PI3 kinase signal transduction, phosphorylated recombinant FKHR1 in vitro at threonine-24 and serine-253. Mutants FKHR1(T24A), FKHR1(S253A), and FKHR1(T24A/S253A) were resistant to both PKB/Akt-mediated phosphorylation and PI3 kinase-stimulated nuclear export.

AKT1 destabilizes FOXO1 by phosphorylation.
  Evidence (PMID 21440011; Homo sapiens): Phosphorylation of FoxOs by Akt inhibits transcriptional functions of FoxOs and contributes to cell survival, growth and proliferation.The PI3K/Akt signaling regulates cell proliferation and survival in part by phosphorylating FoxOs to promote their interaction with 14-3-3 protein that results in nuclear exclusion and eventual ubiquitin proteasome pathway (UPP)-dependent degradation of FoxOs

AKT1 up-regulates mTORC1 (complex) by phosphorylation.
  Evidence (PMID 15829723; Homo sapiens, skeletal muscle): Once phosphorylated, Akt can act on a broad spectrum of substrates that can influence cell survival and proliferation and protein synthesis (65). Phosphorylation of mTOR by Akt leads to mTOR activation (40, 52) and the subsequent activation of p70S6K

AKT1 down-regulates FOXO1 by phosphorylation at Ser319 (TFRPRTSsNASTISG).
  Evidence (PMID 11237865; Homo sapiens): The transcription factor, forkhead in rhabdomyosarcoma (FKHR), is phosphorylated at three amino acid residues (Thr-24, Ser-256 and Ser-319) by protein kinase b (PKB)alpha. FKHR (forkhead in rhabdomyosarcoma), AFX (all1 fused gene from chromosome x) and FKHRL1 (FKHR-like 1) are phosphorylated directly by PKB in cells, preventing them from stimulating gene transcription and leading to their exit from the nucleus.
  Evidence (PMID 21798082; Homo sapiens): Akt inactivates protein degradation by phosphorylating and thus repressing the transcription factors of the FoxO family, and stimulates protein synthesis via the mammalian target of rapamycin (mTOR) and glycogen synthase kinase 3b (GSK3B).

IRS1 (Insulin receptor substrate 1) up-regulates the activity of PI3K (complex) by binding.
  Evidence (PMID 20966354; Homo sapiens): Irs proteins are capable of both regulating and activating pi3k, depending on the cell of origin.
  Evidence (PMID 21798082; Rattus norvegicus, skeletal muscle): Phosphorylated irs then acts as docking site to recruit and activate phosphatidylinositol-3-kinase (pi3k) which phosphorylates membrane phospholipids, generating phosphoinositide-3,4,5-triphosphate (pip3) from phosphoinositide-4,5-biphosphate (pip2).

FOXO1 (Forkhead box protein O1) increases the expression of TRIM63 by transcriptional regulation (indirect).
  Evidence (PMID 21798082; Homo sapiens): Foxo factors are required for the transcriptional regulation of the ubiquitin ligases atrogin-1, also called muscle atrophy f-box (mafbx) and muscle ring finger 1 (murf1), leading to the ubiquitylation of myosin and other muscle proteins, and their degradation via the proteasome.
  Evidence (PMID 18612045; Mus musculus): Transcriptional reporter assays performed in both HepG2 and C2C12 cells demonstrate that the MuRF1 promoter is highly responsive to dexamethasone-activated glucocorticoid receptor (GR) and FoxO1 individually, while co-overexpression of GR and FoxO1 leads to a dramatic synergistic increase in reporter activity

PI3K (complex: PIK3R1, PIK3CA) up-regulates the activity of AKT1 (indirect).
  Evidence (PMID 12167717; Homo sapiens, breast cancer cell): PKB induction requires phosphorylation of two critical residues, threonine 308 in the activation loop and serine 473 near the carboxyl terminus. Membrane localization of PKB was found to be a primary determinant of serine 473 phosphorylation. PI3K activity was equally important for promoting phosphorylation of serine 473,
  Evidence (PMID 9346240; Homo sapiens, neuron): Growth factors can promote cell survival by activating the phosphatidylinositide-3'-OH kinase and its downstream target, the serine-threonine kinase Akt
  Evidence (PMID 19573809; Homo sapiens, breast cancer cell): However, here we show through phosphoprotein profiling and functional genomic studies that many PIK3CA mutant cancer cell lines and human breast tumors exhibit only minimal AKT activation and a diminished reliance on AKT for anchorage-independent growth
  Evidence (PMID 16293724; Homo sapiens, colonic cancer cell): We show that PGE2 stimulates colon cancer cell growth through its heterotrimeric guanine nucleotide-binding protein;G protein)-coupled receptor, EP2, by a signaling route that involves the activation of phosphoinositide 3-kinase and the protein kinase Akt

PI3K (complex) up-regulates the activity of AKT1 by phosphorylation.
  Evidence (PMID 15829723; Homo sapiens, skeletal muscle): IGF-I binding to its receptor activates the kinase activity of the receptor, which then recruits the insulin response substrate-1, causing activation of phosphatidyl-inositol-3 kinase (PI3K) to phosphorylate Akt.

PI3K (complex) down-regulates the activity of IRS1 (indirect).
  Evidence (PMID 11160134; Homo sapiens): Ly294002 or wortmannin were used to determine whether pi 3-kinasedependent pathways mediate ser307 phosphorylation during insulin/igf-1 or TNF-alpha Stimulation. As expected, the pi-3 kinase inhibitors ly294002 or wortmannin inhibited activation of pkb/akt in insulin or igf-1 stimulated 3t3-l1 preadipocytes, but were without effect on erk1/2. these results suggest that elements of the pi 3-kinase cascade mediate insulin/igf-1stimulated phosphorylation of ser307

mTORC1 (complex: MTOR, RPTOR, DEPTOR, AKT1S1, MLST8) up-regulates the activity of mTORC1 (complex) by phosphorylation.
  Evidence (PMID 18372248; Mus musculus, NIH-3T3 cell): We propose that after mtorc1 kinase activation by upstream regulators, pras40 is phosphorylated directly by mtor, thus contributing to the relief of pras40-mediated substrate competition. We also find that mutation of ser-221 to ala increases the inhibitory activity of pras40 toward mtorc1.

mTORC1 (complex) up-regulates Cell_growth (phenotype) (indirect).
  Evidence (PMID 23863160; Homo sapiens): Cellular energy and nutrient status will dictate whether mTORC1 takes over and drives cell growth or conversely whether AMPK becomes active once again to drive consecutive waves of autophagy thorough ULK1.

mTORC1 (complex) up-regulates the activity of RPS6K (protein family) by phosphorylation at Thr390 (DSKFTRQtPVDSPDD).
  Evidence (PMID 11914378; Homo sapiens): Thr229 phosphorylation requires prior phosphorylation of the Ser/Thr-Pro sites in the autoinhibitory domain and Thr389 in the linker domain [..]. Moreover, in vitro mTOR directly phosphorylates Ser371, and this event modulates Thr389phosphorylation by mTOR, compatible with earlier in vivo findings.

RPS6K (protein family: RPS6KA5, RPS6KA4, RPS6KA3, RPS6KA2, RPS6KA1) up-regulates the activity of mTORC1 (complex) by phosphorylation.
  Evidence (PMID 15342917; Homo sapiens, HEK-293 cell): The mitogen-activated protein kinase (mapk)-activated kinase, p90 ribosomal s6 kinase (rsk) 1, was found to interact with and phosphorylate tuberin at a regulatory site, ser-1798, located at the evolutionarily conserved c terminus of tuberin. Rsk1 phosphorylation of ser-1798 inhibits the tumor suppressor function of the tuberin/hamartin complex, resulting in increased mtor signaling to s6k1

RPS6K (protein family) up-regulates mTORC1 (complex) by phosphorylation.
  Evidence (PMID 18722121; Homo sapiens): Ser719, ser721, and ser722 are the predominant rsk-dependent phosphorylation sites in raptor raptor phosphorylation regulates mtorc1 activity

RPS6K (protein family) destabilizes IRS1 by phosphorylation.
  Evidence (PMID 21798082; Homo sapiens, skeletal muscle): Negative feedback involves s6k, which inactivates irs by phosphorylation at multiple sites, thus inducing its degradation and altered cell localization.

RPS6K (protein family) up-regulates the activity of RPS6K (protein family) by phosphorylation at Ser221 (DHEKKAYsFCGTVEY).
  Evidence (PMID 20048145; Homo sapiens, HEK-293 cell): Herein, we demonstrate that the n-terminal kinase domain (ntk) of rsk1 is necessary for interactions with pkarialpha. Substitution of the activation loop phosphorylation site (ser-221) in the ntk with the negatively charged asp residue abrogated the association between rsk1 and pkarialpha.

Genes: AKT1, AKT1S1, DEPTOR, EEF1A1, FOXO1, IGF1, IGF1R, IRS1, MLST8, MTOR, PIK3CA, PIK3R1, PRR5, RICTOR, RPS6KA1, RPS6KA2, RPS6KA3, RPS6KA4, RPS6KA5, RPTOR, TRIM63